Pyrene-4,5-oxide (cpd19520) in ModelSEED biochemistry

formula C16H10O, charge 0, mass 218.0; SMILES c1cc2c3c(c1)ccc1cccc(c13)C1OC21; InChIKey RJCXKHSGIOKCID-UHFFFAOYSA-N

Synonyms: Pyrene-4,5-epoxide

KEGG C18254

Formed in:
- O2 + 2 H+ + Pyrene => H2O + Pyrene-4,5-oxide (rxn16029, EC 1.14.-.-)
- trans-4,5-Dihydroxy-4,5-dihydropyrene => H2O + Pyrene-4,5-oxide (rxn16030, EC 3.3.2.-)